MNXR153991: Formation of 3-Hydroxy-Glutarate

Reaction: (S)-3-hydroxyglutaryl-CoA (MNXM1129882) + H2O (WATER) = H(+) (MNXM1) + 3-hydroxyglutarate (MNXM36521) + CoA (MNXM727276)
Mass and charge balanced.
Compounds:
- (S)-3-hydroxyglutaryl-CoA (MNXM1129882; chebi:177916), C26H37N7O20P3S, charge -5, SMILES CC(C)(COP(=O)([O-])OP(=O)([O-])OC[C@H]1O[C@@H](N2C=NC3=C2N=CN=C3N)[C@H](O)[C@@H]1OP(=O)([O-])[O-])[C@@H](O)C(=O)NCCC(=O)NCCSC(=O)C[C@@H](O)CC(=O)[O-]
- H2O (WATER; mnx:WATER), H2O, charge 0, SMILES [H]O[H]
- H(+) (MNXM1; mnx:PROTON), H, charge 1, SMILES [H+]
- 3-hydroxyglutarate (MNXM36521; chebi:191379), C5H6O5, charge -2, SMILES O=C([O-])CC(O)CC(=O)[O-]
- CoA (MNXM727276; chebi:57287), C21H32N7O16P3S, charge -4, SMILES CC(C)(COP(=O)([O-])OP(=O)([O-])OC[C@H]1O[C@@H](N2C=NC3=C2N=CN=C3N)[C@H](O)[C@@H]1OP(=O)([O-])[O-])[C@@H](O)C(=O)NCCC(=O)NCCS

The same reaction in each source database:
- BiGG 3OHGLUTACm (Formation of 3-Hydroxy-Glutarate): Coenzyme A + H+ + 3-Hydroxy-Glutarate = H2O H2O + 3-Hydroxy-Glutaryl Coenzyme A
- VMH 3OHGLUTACm: Water + 3-Hydroxy-Glutaryl Coenzyme A => h + Coenzyme A + 3-Hydroxy-Glutarate
